MNXR132440: reaction in the MetaNetX namespace

Reaction: methotrexate (MNXM1105979) [side 1] = methotrexate (MNXM1105979) [side 2]
Mass and charge balanced. Transport between compartments.

The same reaction in each source database:
- SABIO-RK 13896: Methotrexate [inside] <=> Methotrexate [outside]
